EC 1.14.14.20: phenol 2-monooxygenase (FADH2)

Reaction catalysed:
- phenol + FADH2 + O2 = catechol + FAD + H2O + H(+)
Comments:
- The enzyme catalyzes the ortho-hydroxylation of simple phenols into the corresponding catechols.
- It accepts 4-methylphenol, 4-chlorophenol, and 4-fluorophenol as well as 4-nitrophenol, 3-nitrophenol, and resorcinol.
- The enzyme is part of a two-component system that also includes an NADH-dependent flavin reductase. cf. EC 1.14.13.7.
- It is strictly dependent on FADH2 and does not accept FMNH2.
Class: Oxidoreductases (EC 1.-.-.-) > Acting on paired donors, with incorporation or reduction of molecular oxygen. The oxygen incorporated need not be derived from O2 (EC 1.14.-.-) > With reduced flavin or flavoprotein as one donor, and incorporation of one atom of oxygen (EC 1.14.14.-)
Rhea reactions: phenol + FADH2 + O2 = catechol + FAD + H2O + H(+) (RHEA:49280)
